Equation: (+)-pinoresinol + reduced [NADPH--hemoprotein reductase] + O2 = (+)-piperitol + oxidized [NADPH--hemoprotein reductase] + 2 H2O + H(+)
Participants:
- (+)-pinoresinol: CHEBI:40; formula C20H22O6, charge 0; SMILES COc1cc([C@H]2OC[C@H]3[C@@H]2CO[C@@H]3c2ccc(O)c(OC)c2)ccc1O
- reduced [NADPH--hemoprotein reductase]: GENERIC:11964; reactive part FMNH2 (CHEBI:57618)
- O2 [dioxygen]: CHEBI:15379; formula O2, charge 0; SMILES O=O
- (+)-piperitol [4-[(1S,3aR,4S,6aR)-4-(1,3-benzodioxol-5-yl)tetrahydrofuro[3,4-c]furan-1-yl]-2-methoxyphenol]: CHEBI:141003; formula C20H20O6, charge 0; SMILES COc1cc([C@H]2OC[C@H]3[C@@H]2CO[C@@H]3c2ccc3c(c2)OCO3)ccc1O
- oxidized [NADPH--hemoprotein reductase]: GENERIC:11965; reactive part FMN (CHEBI:58210)
- H(+) [hydron]: CHEBI:15378; formula H, charge 1; SMILES [H+]
- 2 x H2O [water]: CHEBI:15377; formula H2O, charge 0; SMILES O
Reaction SMILES (left to right): [H][C@]12CO[C@H](C3=CC(OC)=C(O)C=C3)[C@@]1([H])CO[C@@H]2C1=CC(OC)=C(O)C=C1.CC1=C(C)C=C2C(=C1)NC1=C(NC(=O)NC1=O)N2C[C@H](O)[C@H](O)[C@H](O)COP(=O)([O-])[O-].O=O>>[H][C@]12CO[C@H](C3=CC4=C(C=C3)OCO4)[C@@]1([H])CO[C@@H]2C1=CC(OC)=C(O)C=C1.CC1=C(C)C=C2C(=C1)/N=C1/C(=O)[N-]C(=O)N=C1N2C[C@H](O)[C@H](O)[C@H](O)COP(=O)([O-])[O-].[H]O[H].[H]O[H].[H+]
Status: approved, chemically balanced.

Enzymes curated in Swiss-Prot (2 proteins, 2 organisms):
- Sesamum indicum (Oriental sesame) (Sesamum orientale): CYP81Q1 (Q33DY0; physiological direction left-to-right; experimental; PMID:16785429)
- Sesamum radiatum (Black benniseed): CYP81Q2 (Q33DX9; physiological direction left-to-right; experimental; PMID:16785429)

Literature: PMID:16785429

Enzyme classification: EC 1.14.19.74, (+)-piperitol/(+)-sesamin synthase
Gene Ontology function: GO:0102915 piperitol synthase activity
Cross-references: MetaCyc RXN-8695
Rhea entry RHEA:56776.
